Organism: Bos taurus
Type: enzyme
General function: Involved in selenium binding
Specific function: Required for Ca(2+) flux in immune cells and plays a role in T-cell proliferation and in T-cell and neutrophil migration (By similarity). Involved in endoplasmic reticulum-associated degradation (ERAD) of soluble glycosylated proteins (By similarity). Required for palmitoylation and cell surface expression of CD36 and involved in macrophage uptake of low-density lipoprotein and in foam cell formation (By similarity). Together with ZDHHC6, required for palmitoylation of ITPR1 in immune cells, leading to regulate ITPR1 stability and function. Plays a role in protection of cells from ER stress-induced apoptosis. Protects cells from oxidative stress when overexpressed in cardiomyocytes (By similarity).

Associated metabolites:
Selenium; Selenocysteine

Protein: Selenoprotein K (gene SELK, UniProt Q32PE3, BMDBP01622)